Curated chemical-gene interactions, Comparative Toxicogenomics Database
Organism: Homo sapiens

Effects on cell and tissue processes:
- 2-amino-4-((3-(carboxymethyl)phenyl)(methyl)phosphono)butanoic acid inhibits the reaction [the compound results in increased selenium compound metabolic process], in MCF-7 Cells (PMID 28070112)
- 2-amino-4-((3-(carboxymethyl)phenyl)(methyl)phosphono)butanoic acid inhibits the reaction [[the compound results in increased selenium compound metabolic process] which results in increased import of Selenium], in MCF-7 Cells (PMID 28070112)
- Cystine inhibits the reaction [the compound results in increased selenium compound metabolic process], in MCF-7 Cells (PMID 28070112)
- Cystine inhibits the reaction [[the compound results in increased selenium compound metabolic process] which results in increased import of Selenium], in MCF-7 Cells (PMID 28070112)
- Glutathione Disulfide inhibits the reaction [the compound results in increased selenium compound metabolic process], in MCF-7 Cells (PMID 28070112)
- Glutathione Disulfide inhibits the reaction [[the compound results in increased selenium compound metabolic process] which results in increased import of Selenium], in MCF-7 Cells (PMID 28070112)
- Glutathione inhibits the reaction [the compound results in increased selenium compound metabolic process], in MCF-7 Cells (PMID 28070112)
- Glutathione inhibits the reaction [[the compound results in increased selenium compound metabolic process] which results in increased import of Selenium], in MCF-7 Cells (PMID 28070112)
- the compound results in increased selenium compound metabolic process, in MCF-7 Cells (PMID 28070112)
- [the compound results in increased selenium compound metabolic process] which results in increased import of Selenium, in MCF-7 Cells (PMID 28070112)
- SLC7A11 mRNA promotes the reaction [the compound results in increased selenium compound metabolic process], in MCF-7 Cells (PMID 28070112)
- SLC7A11 mRNA promotes the reaction [[the compound results in increased selenium compound metabolic process] which results in increased import of Selenium], in MCF-7 Cells (PMID 28070112)
- Sulfasalazine inhibits the reaction [the compound results in increased selenium compound metabolic process], in MCF-7 Cells (PMID 28070112)
- Sulfasalazine inhibits the reaction [[the compound results in increased selenium compound metabolic process] which results in increased import of Selenium], in MCF-7 Cells (PMID 28070112)

Compound: selenodiglutathione (MeSH C017710)
